MATN1 (matrilin 1, cartilage matrix protein)
Signalling relations curated in SPIKE. Organism: Homo sapiens.

Upstream: SOX9 regulates (effect not stated) MATN1 by transcription regulation [Rentsendorj 2005, PMID 15804237]
Interacts with: MATN2 (IP) [PMID 16713569]